Organism: Homo sapiens
Source: CollecTRI2
Regulator class: transcription cofactor
Content: signed links from curated resources and from text mining of abstracts (ExTRI2); counts in brackets are statements of an increase or a decrease

Activated targets (2):
- TP53 (tumor protein p53): ExTRI2; PMID 37311791
- NFE2L2 (NFE2 like bZIP transcription factor 2): ExTRI2; PMID 37311791

Repressed targets (4):
- MMP9 (matrix metallopeptidase 9): ExTRI2; PMID 37311791
- BCL2 (BCL2 apoptosis regulator): ExTRI2; PMID 37311791
- VEGFA (vascular endothelial growth factor A): ExTRI2; PMID 37311791
- PECAM1 (platelet and endothelial cell adhesion molecule 1): ExTRI2; PMID 18684930

Targets with no sign in the literature, given a positive sign by the database's default rules (2):
- STON1 (stonin 1): ExTRI2; PMID 11159353
- SELP (selectin P): ExTRI2; PMID 18684930

Regulator: GTF2A1L (general transcription factor IIA subunit 1 like)
